Larocque2014 - Clostridium metabolic network reconstruction (BioModels MODEL1407050000): Phenylalanine, tyrosine and tryptophan biosynthesis
Organism: Clostridioides difficile 630
19 reactions.

1. 3-deoxy-7-phosphoheptulonate synthase, EC 2.5.1.54
   phosphoenolpyruvate + H2O + D-erythrose-4-phosphate => phosphate + 3-deoxy-D-arabino-heptulosonate-7-phosphate  (cytosol)

2. 3-dehydroquinate synthase, EC 4.2.3.4
   3-deoxy-D-arabino-heptulosonate-7-phosphate => phosphate + 3-dehydroquinate  (cytosol)

3. 3-dehydroquinate dehydratase, EC 4.2.1.10
   3-dehydroquinate => H2O + 3-dehydroshikimate  (cytosol)

4. shikimate dehydrogenase (NADP+), EC 1.1.1.25
   H+ + NADPH + 3-dehydroshikimate => NADP+ + shikimate  (cytosol)

5. shikimate kinase, EC 2.7.1.71
   ATP + shikimate => ADP + shikimate-3-phosphate  (cytosol)

6. 3-phosphoshikimate 1-carboxyvinyltransferase, EC 2.5.1.19
   phosphoenolpyruvate + shikimate-3-phosphate => phosphate + 5-enolpyruvyl-shikimate-3-phosphate  (cytosol)

7. chorismate synthase, EC 4.2.3.5
   5-enolpyruvyl-shikimate-3-phosphate => phosphate + chorismate  (cytosol)

8. chorismate mutase, EC 5.4.99.5
   chorismate => prephenate  (cytosol)

9. prephenate dehydrogenase, EC 1.3.1.12
   NAD+ + prephenate <=> CO2 + NADH + H+ + 3-(4-hydroxyphenyl)pyruvate  (cytosol)

10. 4-hydroxyphenylpyruvate carboxy-lyase, EC 4.1.1.80
   3-(4-hydroxyphenyl)pyruvate <=> CO2 + 4-Hydroxyphenylacetaldehyde  (cytosol)

11. 4-Hydroxyphenylacetaldehyde:NAD+ oxidoreductase, EC 1.2.1.5
   H2O + NAD+ + 4-Hydroxyphenylacetaldehyde <=> NADH + H+ + 4-Hydroxyphenylacetate  (cytosol)

12. 4-hydroxyphenylacetate carboxy-lyase, EC 4.1.1.83
   4-Hydroxyphenylacetate => CO2 + 4-methylphenol  (cytosol)

13. prephenate dehydratase, EC 4.2.1.51
   prephenate <=> H2O + CO2 + phenylpyruvate  (cytosol)

14. phenylalanine:2-oxoglutarate aminotransferase, EC 2.6.1.1, 2.6.1.9
   L-phenylalanine + 2-oxoglutarate <=> L-glutamate + phenylpyruvate  (cytosol)

15. L-arogenate:2-oxoglutarate aminotransferase, EC 2.6.1.79
   L-glutamate + prephenate => L-arogenate + 2-oxoglutarate  (cytosol)

16. L-arogenate hydro-lyase, EC 4.2.1.51
   L-arogenate <=> H2O + CO2 + L-phenylalanine  (cytosol)

17. L-arogenate:NAD+ oxidoreductase, EC 1.3.1.43
   L-arogenate + NAD+ => CO2 + NADH + H+ + L-tyrosine  (cytosol)

18. shikimate dehydrogenase (NAD+), EC 1.1.1.25
   NADH + H+ + 3-dehydroshikimate => NAD+ + shikimate  (cytosol)

19. 2-oxoadipate dehydrogenase complex, EC 1.8.1.4
   CoA + NAD+ + 2-oxoadipate <=> CO2 + NADH + H+ + glutaryl-CoA  (cytosol)